Fenofibrate
Rattus norvegicus, Comparative Toxicogenomics Database, MeSH D011345

Fenofibrate results in increased expression of mRNA:
- Acaa1a, Acot3, Acot7, Acsl3, Adam22, Aig1, Aqp3, Aqp7, Cacna2d3, Ccdc34, Ccnf, Cep128, Chrna2, Creb3l3, Crot, Cyp4a2, Cyp8b1, Ephx2, Fbp2, Gk, Gmnn, Gtse1, Hdc, Hilpda, Hsdl2, Kif22, Kifc1, Krt23, Krtap1-5, Map3k13, Mki67, Mttp, Myc, Nim1k, Pbk, Plin5, Prrg4, Rab30, Rbp2, Rgs16, Rhof, Slc25a30, Slc34a2, Spmip11, Tmem120a, Top2a, Urad, Usp4, Vwa8 (PMID 32741897)
- Aars1, Abcb9, Abcg1, Abhd4, Aifm2, Aldoa, Angptl4, Asns, Atf3, Bnip3, Ccdc90b, Ccng2, Cmbl, Ddit4, Dnajc5b, Eif3c, Eprs1, Ero1a, Fabp3, Fbxo30, Gdf15, Got1, Gphn, Gsr, Hmox1, Htatip2, Iars1, Me1, Mmp19, Nampt, Phgdh, Plin2, Pygl, Rlf, Sars1, Sat1, Slc16a6, Slc3a2, Slc7a1, Sorl1, Spsb1, Sqstm1, Tiparp, Top1, Usp3, Vars1, Yars1 (PMID 25596134)
- Acaa2, Acadvl, Acot1, Acot4, Colq, Crat, Cyp4a3, Dact2, Decr1, Decr2, Ech1, Eci1, Ehhadh, Elovl6, Hmgcs2, Mgll, Nceh1, Pex11a, Ppcs, Qpct, Slc22a5, Slc27a2, Vnn1 (PMID 27665778)
- Aco1, Apex1, Casp4, Cat, Ccnd1, Cdc25a, Chek1, Cyp4a1, Gadd45a, Gpx2, Gsta5, Hdgfl3, Mgmt, Mlh1, Nacc1, Nbn, Sod2, Tp53, Tp53inp1, Txnip, Vegfb, Xrcc5 (PMID 17264098)
- Acox1, Cd36, Eci2, Gpam, Hadha, Iffo1, Pank1, Por, Slc25a20, Suclg1 (PMID 16707586)
- Acot2, Acsl6, Coq7, Cpt1a, Cpt1b, Cpt2, Lpl, Ucp2, Ucp3 (PMID 16595124)
- Cyp1a1, Cyp2b1, Cyp2e1, Cyp4a3, Nr1i3 (PMID 19118567)
- Abcc2, Abcc4, Abcg5, Abcg8 (PMID 27765674)
- Acaa1a, Fabp1 (PMID 27071702)
- Acsl1 (PMID 10600944)
- Got2 (PMID 19652460)
- Nr0b2 (PMID 19593819)
- Pdk4 (PMID 19395589)
- Ppara (PMID 17201732)
- UGT1A6 (PMID 18775883)

Fenofibrate results in decreased expression of mRNA:
- Abcb6, Abcc3, Agrn, Arfgef2, Arhgef10, Arl1, Atosa, Bcar3, Bhlhe40, Bmf, Brd2, Cdkn1a, Cers5, Cth, Ctsc, Ddx24, Dnajb9, Dnmbp, Eif1, Ep400, Fas, Fbxo22, Gbe1, Gclc, Hspa5, Igf2r, Il17rb, Insig2, Itgb1, Lars1, Ltn1, Mafg, Man1a2, Mdm2, Msc, Nedd9, Nfe2l2, Nmur1, Osgin1, Pdia5, Pdk1, Pdlim1, Pir, Pmepa1, Podxl, Ppm1d, Ppp1r15a, Rnd1, Rnd3, Rsrc2, Scamp1, Sertad1, Sesn1, Sik1, Siva1, Slc6a9, Slco2b1, Son, Srd5a3, Sulf2, Taldo1, Tars1, Trafd1, Wwc2, Xbp1, Xpc (PMID 25596134)
- Ccl21, Csf1r, Man1a1, Pik3c2g (PMID 16707586)
- Abcb11, Slc10a1, Slco1a1 (PMID 27765674)
- Fga, Fgb, Fgg (PMID 10216095)
- Gsta2, Gstm2, Gstm3 (PMID 18775883)
- Apoc3 (PMID 10799317)
- Hal (PMID 32741898)
- Hmgcr (PMID 16595124)

Fenofibrate affects the expression of mRNA:
- Acaa1a, Acaa2, Acot2, Acox1, Acsl1, Apoc3, Calm1, Cpt1b, Cyp1a2, Cyp4a1, Decr1, Ech1, Eci1, Ehhadh, Ephx2, Fn1, Gde1, Hadhb, Hspb1, Hspe1, Itgb3, Me1, Msmo1, P4hb, Pex11a, Ptprf, Scly, Serpina3n, Serpine1, Suclg1 (PMID 20801182)
- Ak4, Btg2, Eif2s2, Mims1, Fgr, Lmcd1, Nars1, Ninj1, Ntpcr, P4ha1, Phlda3, Ppan, Rxra, Siah2, Tfe3, Tp53inp1, Ube2g2 (PMID 25596134)
- Scd (PMID 27665778)

Fenofibrate results in decreased expression of protein:
- A1bg, Acsl1, Anxa3, Atp2a2, Bdh1, Cpt2, Etfdh, Hadha, Hadhb, Slc25a4 (PMID 20118634)
- Apoc3 (PMID 8847480)

Fenofibrate affects the activity of protein:
- Ahr, Atf4, Hif1a, Nfe2l2, Pparg, Tp53, Xbp1 (PMID 25596134)

Fenofibrate results in increased expression of protein:
- Acaa2, Decr1, Ech1 (PMID 20118634)
- Hdc (PMID 32741898)
- Mki67 (PMID 17264098)

Fenofibrate results in increased activity of protein:
- Cat, Crat (PMID 17264098)

Fenofibrate results in decreased activity of protein:
- Bckdk (PMID 19819289)

Interactions in context:
- Fenofibrate promotes the reaction [Pyrazinamide results in increased expression of ACAA1 mRNA] (PMID 27071702)
- Pyrazinamide promotes the reaction [Fenofibrate results in increased expression of ACAA1 mRNA] (PMID 27071702)
- Fenofibrate inhibits the reaction [Dietary Fats results in increased expression of ACACA mRNA] (PMID 38216941)
- Fenofibrate inhibits the reaction [ACADS protein affects the cleavage of CASP3 protein] (PMID 26989860)
- Fenofibrate inhibits the reaction [tert-Butylhydroperoxide results in decreased expression of ACADS mRNA] (PMID 26989860)
- Fenofibrate inhibits the reaction [tert-Butylhydroperoxide results in decreased expression of and results in decreased activity of ACADS protein] (PMID 26989860)
- [Fenofibrate co-treated with Diethylnitrosamine] results in increased expression of ACAT1 mRNA (PMID 18253720)
- Fenofibrate results in increased expression of and results in increased activity of ACOT2 protein (PMID 16595124)
- [Fenofibrate co-treated with Diethylnitrosamine] results in increased expression of ACOX1 mRNA (PMID 18253720, 18775883)
- [Fenofibrate co-treated with Diethylnitrosamine] results in increased expression of APEX1 mRNA (PMID 18253720, 18775883)
- [Fenofibrate co-treated with Pyrazinamide] results in increased expression of APOA1 mRNA (PMID 27071702)
- Fenofibrate inhibits the reaction [Dietary Fats results in increased expression of ATF4 mRNA] (PMID 38216941)
- Fenofibrate inhibits the reaction [Dietary Fats results in increased expression of ATF4 protein] (PMID 38216941)
- Fenofibrate inhibits the reaction [Dietary Fats results in increased expression of ATF6 mRNA] (PMID 38216941)
- Fenofibrate inhibits the reaction [Dietary Fats results in increased expression of ATF6 protein] (PMID 38216941)
- Fenofibrate inhibits the reaction [tert-Butylhydroperoxide results in increased expression of BAX protein] (PMID 26989860)
- Fenofibrate inhibits the reaction [tert-Butylhydroperoxide results in decreased expression of BCL2 protein] (PMID 26989860)
- [Fenofibrate co-treated with Diethylnitrosamine] results in increased expression of BCR mRNA (PMID 18253720)
- [Fenofibrate co-treated with Pioglitazone] inhibits the reaction [Doxorubicin results in increased expression of CASP3 protein] (PMID 36988379)
- Fenofibrate inhibits the reaction [Doxorubicin results in increased expression of CASP3 protein] (PMID 36988379)
- Fenofibrate inhibits the reaction [tert-Butylhydroperoxide results in increased cleavage of CASP3 protein] (PMID 26989860)
- [Fenofibrate co-treated with Diethylnitrosamine] results in increased activity of CAT protein (PMID 18253720)
- [Fenofibrate co-treated with Diethylnitrosamine] results in increased expression of CAT mRNA (PMID 18253720)
- [Fenofibrate co-treated with Diethylnitrosamine] results in increased expression of CCND1 mRNA (PMID 18253720)
- Fenofibrate affects the reaction [[Streptozocin co-treated with Dietary Carbohydrates co-treated with Dietary Fats] affects the expression of CCNT1 mRNA] (PMID 20828602)
- Fenofibrate affects the reaction [[Streptozocin co-treated with Dietary Carbohydrates co-treated with Dietary Fats] affects the expression of CCNT1 protein] (PMID 20828602)
- Fenofibrate affects the reaction [[Streptozocin co-treated with Dietary Carbohydrates co-treated with Dietary Fats] affects the expression of CDK9 mRNA] (PMID 20828602)
- Fenofibrate affects the reaction [[Streptozocin co-treated with Dietary Carbohydrates co-treated with Dietary Fats] affects the expression of CDK9 protein] (PMID 20828602)
- [Fenofibrate co-treated with Diethylnitrosamine] results in decreased expression of CDKN1A mRNA (PMID 18253720)
- [Fenofibrate co-treated with Diethylnitrosamine] results in decreased expression of CDKN1B mRNA (PMID 18253720)
- [Fenofibrate co-treated with Diethylnitrosamine] results in decreased expression of CES1 mRNA (PMID 18253720)
- [Fenofibrate co-treated with Diethylnitrosamine] results in decreased expression of CHEK2 mRNA (PMID 18253720)
- [Fenofibrate co-treated with Diethylnitrosamine] results in increased expression of CHST8 mRNA (PMID 18253720)
- Fenofibrate inhibits the reaction [Pyrazinamide results in decreased expression of CPT1B mRNA] (PMID 27071702)
- [Fenofibrate co-treated with Diethylnitrosamine] results in increased activity of CRAT protein (PMID 18253720)
- [Fenofibrate co-treated with Diethylnitrosamine] results in increased expression of CRAT mRNA (PMID 18253720)
- [Fenofibrate co-treated with Diethylnitrosamine] results in increased expression of CSF2 mRNA (PMID 18253720)
- [Fenofibrate co-treated with Diethylnitrosamine] results in decreased expression of CYP1A2 mRNA (PMID 18253720)
- [Fenofibrate co-treated with Diethylnitrosamine] results in increased expression of CYP2A3 mRNA (PMID 18253720)
- [Fenofibrate co-treated with Diethylnitrosamine] results in increased expression of CYP2B15 mRNA (PMID 18253720)
- [Fenofibrate co-treated with Diethylnitrosamine] results in decreased expression of CYP2C mRNA (PMID 18253720)
- [Fenofibrate co-treated with Diethylnitrosamine] results in decreased expression of CYP2C7 mRNA (PMID 18253720)
- [Fenofibrate co-treated with Diethylnitrosamine] results in decreased expression of CYP2D13 mRNA (PMID 18253720)
- [Fenofibrate co-treated with Diethylnitrosamine] results in decreased expression of CYP2D22 mRNA (PMID 18253720)
- [Fenofibrate co-treated with Diethylnitrosamine] results in decreased expression of CYP2F2 mRNA (PMID 18253720)
- [Fenofibrate co-treated with Diethylnitrosamine] results in decreased expression of CYP3A13 mRNA (PMID 18253720)
- [Fenofibrate co-treated with Diethylnitrosamine] results in decreased expression of CYP3A23-3A1 mRNA (PMID 18253720)
- [Fenofibrate co-treated with Diethylnitrosamine] results in increased expression of CYP4A1 mRNA (PMID 18775883)
- [Fenofibrate co-treated with Diethylnitrosamine] results in decreased expression of CYP4A8 mRNA (PMID 18253720)
- [Fenofibrate co-treated with Diethylnitrosamine] results in decreased expression of CYP4B1 mRNA (PMID 18253720)
- [Fenofibrate co-treated with Diethylnitrosamine] results in decreased expression of CYP7A1 mRNA (PMID 18253720)
- [Fenofibrate co-treated with Diethylnitrosamine] results in decreased expression of CYP7B1 mRNA (PMID 18253720)
- [Fenofibrate co-treated with Diethylnitrosamine] results in decreased expression of CYP8B1 mRNA (PMID 18253720)
- [Fenofibrate co-treated with Diethylnitrosamine] results in decreased expression of DNAJA2 mRNA (PMID 18253720)
- [Fenofibrate co-treated with Diethylnitrosamine] results in decreased expression of DNAJB1 mRNA (PMID 18253720)
- EDN1 protein promotes the reaction [Fenofibrate promotes the reaction [NFATC4 protein binds to PPARA protein]] (PMID 22198280)
- Fenofibrate inhibits the reaction [EDN1 protein promotes the reaction [NFATC4 protein binds to GATA4 protein]] (PMID 22198280)
- Fenofibrate inhibits the reaction [EDN1 protein promotes the reaction [NFATC4 protein binds to NPPB promoter]] (PMID 22198280)
- Fenofibrate inhibits the reaction [EDN1 protein results in increased expression of NPPB mRNA] (PMID 22198280)
- PPARA mutant form inhibits the reaction [Fenofibrate inhibits the reaction [EDN1 protein promotes the reaction [NFATC4 protein binds to GATA4 protein]]] (PMID 22198280)
- PPARA mutant form inhibits the reaction [Fenofibrate inhibits the reaction [EDN1 protein results in increased expression of NPPB mRNA]] (PMID 22198280)
- Fenofibrate inhibits the reaction [Dietary Fats results in increased phosphorylation of EIF2AK3 protein] (PMID 38216941)
- Fenofibrate inhibits the reaction [Pyrazinamide results in decreased expression of FABP1 mRNA] (PMID 27071702)
- [Fenofibrate co-treated with Resveratrol] inhibits the reaction [Fructose results in increased expression of FASN mRNA] (PMID 26973390)
- Fenofibrate inhibits the reaction [Fructose results in increased expression of FASN mRNA] (PMID 26973390)
- [Fenofibrate co-treated with Diethylnitrosamine] results in decreased expression of FMO1 mRNA (PMID 18253720)
- [Fenofibrate co-treated with Diethylnitrosamine] results in decreased expression of FMO5 mRNA (PMID 18253720)
- [Fenofibrate co-treated with Diethylnitrosamine] results in increased expression of GADD45A mRNA (PMID 18253720, 18775883)
- [Fenofibrate co-treated with Diethylnitrosamine] results in decreased expression of GADD45B mRNA (PMID 18253720)
- Fenofibrate inhibits the reaction [Dietary Fats results in increased expression of GOT1 protein] (PMID 38216941)
- Fenofibrate inhibits the reaction [Dietary Fats results in increased expression of GPT protein] (PMID 38216941)
- Fenofibrate inhibits the reaction [Pyrazinamide results in increased expression of GPT protein] (PMID 27071702)
- [Fenofibrate co-treated with Diethylnitrosamine] results in increased expression of GPX2 mRNA (PMID 18253720, 18775883)
- [Fenofibrate co-treated with Diethylnitrosamine] results in decreased expression of GSTA2 mRNA (PMID 18253720, 18775883)
- [Fenofibrate co-treated with Diethylnitrosamine] results in decreased expression of GSTA3 mRNA (PMID 18253720)
- [Fenofibrate co-treated with Diethylnitrosamine] results in increased expression of GSTA5 mRNA (PMID 18253720, 18775883)
- [Fenofibrate co-treated with Diethylnitrosamine] results in decreased expression of GSTM2 mRNA (PMID 18253720, 18775883)
- [Fenofibrate co-treated with Diethylnitrosamine] results in decreased expression of GSTM3 mRNA (PMID 18253720, 18775883)
- [Fenofibrate co-treated with Diethylnitrosamine] results in decreased expression of HSF1 mRNA (PMID 18253720)
- Fenofibrate inhibits the reaction [Dietary Fats results in increased expression of HSPA5 protein] (PMID 38216941)
- Fenofibrate results in decreased susceptibility to [IFNG protein co-treated with IL1B protein] (PMID 20631892)
- Fenofibrate inhibits the reaction [Doxorubicin results in increased expression of IL1B protein] (PMID 36988379)
- Fenofibrate promotes the reaction [Pioglitazone inhibits the reaction [Doxorubicin results in increased expression of IL1B protein]] (PMID 36988379)
- Pioglitazone promotes the reaction [Fenofibrate inhibits the reaction [Doxorubicin results in increased expression of IL1B protein]] (PMID 36988379)
- Fenofibrate inhibits the reaction [Fructose results in increased secretion of INS1 protein] (PMID 26973390)
- [Fenofibrate co-treated with Resveratrol] inhibits the reaction [Fructose results in increased expression of LEP mRNA] (PMID 26973390)
- Fenofibrate inhibits the reaction [Fructose results in increased expression of LEP mRNA] (PMID 26973390)
- Fenofibrate inhibits the reaction [Pyrazinamide results in decreased expression of LPL mRNA] (PMID 27071702)
- [Fenofibrate co-treated with Diethylnitrosamine] results in decreased expression of MAOB mRNA (PMID 18253720)
- [Fenofibrate co-treated with Diethylnitrosamine] results in increased expression of MGMT mRNA (PMID 18253720)
- [Fenofibrate co-treated with Diethylnitrosamine] results in decreased expression of MLH1 mRNA (PMID 18253720)
- [Fenofibrate co-treated with Diethylnitrosamine] results in increased expression of MLH1 mRNA (PMID 18775883)
- [Fenofibrate co-treated with Resveratrol] inhibits the reaction [Fructose results in decreased expression of MLYCD mRNA] (PMID 26973390)
- Fenofibrate inhibits the reaction [Fructose results in decreased expression of MLYCD mRNA] (PMID 26973390)
- Fenofibrate promotes the reaction [PPARA protein results in increased expression of MLYCD mRNA] (PMID 14641110)
- [Fenofibrate co-treated with Diethylnitrosamine] results in increased expression of NAT8F3 mRNA (PMID 18253720)
- [Fenofibrate co-treated with Diethylnitrosamine] results in increased expression of NBN mRNA (PMID 18253720, 18775883)
- Fenofibrate promotes the reaction [NFATC4 protein binds to PPARA protein] (PMID 22198280)
- [Fenofibrate co-treated with Diethylnitrosamine] results in increased expression of NFE2L2 protein (PMID 18775883)
- [Fenofibrate co-treated with Diethylnitrosamine] results in decreased expression of NFKBIB mRNA (PMID 18253720)
- [Fenofibrate co-treated with Sodium Glutamate] results in increased expression of NFKBIB mRNA (PMID 21999347)
- [Fenofibrate co-treated with Diethylnitrosamine] results in decreased expression of NNMT mRNA (PMID 18253720)
- [Fenofibrate co-treated with Sodium Glutamate] results in increased expression of NOS2 mRNA (PMID 21999347)
- [Fenofibrate co-treated with Sodium Glutamate] results in increased expression of NOS2 protein (PMID 21999347)
- Fenofibrate binds to and results in increased activity of PPARA protein (PMID 18300857)
- [Fenofibrate binds to and results in increased activity of PPARA protein] which results in increased expression of UCP2 mRNA (PMID 11341955)
- Fenofibrate inhibits the reaction [Fructose results in decreased expression of and results in decreased activity of PPARA protein] (PMID 11934685)
- Fenofibrate inhibits the reaction [Pyrazinamide results in decreased expression of PPARA mRNA] (PMID 27071702)
- Fenofibrate inhibits the reaction [[Streptozocin co-treated with Dietary Fats co-treated with Dietary Carbohydrates] results in increased expression of PPARA protein] (PMID 18338635)
- Fenofibrate inhibits the reaction [tert-Butylhydroperoxide results in decreased expression of PPARA mRNA] (PMID 26989860)
- Fenofibrate inhibits the reaction [tert-Butylhydroperoxide results in decreased expression of PPARA protein] (PMID 26989860)
- Fenofibrate inhibits the reaction [[Streptozocin co-treated with Dietary Fats co-treated with Dietary Carbohydrates] results in increased expression of PPARD protein] (PMID 18338635)
- [Fenofibrate co-treated with Diethylnitrosamine] results in decreased expression of PTGS1 mRNA (PMID 18253720)
- [Fenofibrate co-treated with Diethylnitrosamine] results in decreased expression of RAD50 mRNA (PMID 18253720)
- [Fenofibrate co-treated with Diethylnitrosamine] results in decreased expression of RARA mRNA (PMID 18253720)
- [Fenofibrate co-treated with Diethylnitrosamine] results in decreased expression of RARB mRNA (PMID 18253720)
- [Fenofibrate co-treated with Sodium Glutamate] results in increased expression of RELA protein (PMID 21999347)
- Fenofibrate inhibits the reaction [Dietary Fats results in increased expression of RELA protein] (PMID 38216941)
- Fenofibrate inhibits the reaction [Doxorubicin results in increased expression of RELA protein] (PMID 36988379)
- Fenofibrate promotes the reaction [Pioglitazone inhibits the reaction [Doxorubicin results in increased expression of RELA protein]] (PMID 36988379)
- Pioglitazone promotes the reaction [Fenofibrate inhibits the reaction [Doxorubicin results in increased expression of RELA protein]] (PMID 36988379)
- [Fenofibrate co-treated with Diethylnitrosamine] results in increased expression of SERPINE1 mRNA (PMID 18253720)
- [Fenofibrate co-treated with Resveratrol] inhibits the reaction [Fructose results in increased expression of SOCS3 mRNA] (PMID 26973390)
- Fenofibrate inhibits the reaction [Fructose results in increased expression of SOCS3 mRNA] (PMID 26973390)
- [Fenofibrate co-treated with Resveratrol] inhibits the reaction [Fructose results in increased expression of SREBF1 mRNA] (PMID 26973390)
- [Fenofibrate co-treated with Diethylnitrosamine] results in decreased expression of SULT1C2 mRNA (PMID 18253720)
- [Fenofibrate co-treated with Diethylnitrosamine] results in decreased expression of SULT1E1 mRNA (PMID 18253720)
- [Fenofibrate co-treated with Diethylnitrosamine] results in decreased expression of SULT4A1 mRNA (PMID 18253720)
- [Fenofibrate co-treated with Diethylnitrosamine] results in decreased expression of TCP1 mRNA (PMID 18253720)
- [Fenofibrate co-treated with Resveratrol] inhibits the reaction [Fructose results in increased expression of TGFB1 mRNA] (PMID 26973390)
- Fenofibrate inhibits the reaction [Fructose results in increased expression of TGFB1 mRNA] (PMID 26973390)
- [Fenofibrate co-treated with Resveratrol] inhibits the reaction [Fructose results in increased expression of and results in increased secretion of TNF protein] (PMID 26973390)
- [Fenofibrate co-treated with Sodium Glutamate] results in increased expression of TNF protein (PMID 21999347)
- Fenofibrate inhibits the reaction [Doxorubicin results in increased expression of TNF protein] (PMID 36988379)
- Fenofibrate inhibits the reaction [Fructose results in increased expression of and results in increased secretion of TNF protein] (PMID 26973390)
- Fenofibrate promotes the reaction [Pioglitazone inhibits the reaction [Doxorubicin results in increased expression of TNF protein]] (PMID 36988379)
- Pioglitazone promotes the reaction [Fenofibrate inhibits the reaction [Doxorubicin results in increased expression of TNF protein]] (PMID 36988379)
- [Fenofibrate co-treated with Diethylnitrosamine] results in decreased expression of TOP1 mRNA (PMID 18253720)
- [Fenofibrate co-treated with Sodium Glutamate] results in increased expression of UCP2 mRNA (PMID 21999347)
- [Fenofibrate co-treated with Diethylnitrosamine] results in increased expression of UGT1A6 mRNA (PMID 18253720, 18775883)
- [Fenofibrate co-treated with Diethylnitrosamine] results in increased expression of XRCC5 mRNA (PMID 18253720, 18775883)

Effects on cell and tissue processes:
- Fenofibrate inhibits the reaction [tert-Butylhydroperoxide results in increased apoptotic process], in Myocytes, Cardiac, Cells, Cultured (PMID 26989860)
- Fenofibrate inhibits the reaction [tert-Butylhydroperoxide results in decreased ATP biosynthetic process], in Myocytes, Cardiac, Cells, Cultured (PMID 26989860)
- [Fenofibrate co-treated with Sodium Glutamate] results in decreased ATP hydrolysis activity, in Pancreas, Mitochondria (PMID 21999347)
- [Fenofibrate co-treated with Sodium Glutamate] results in decreased cholesterol biosynthetic process, in Plasma (PMID 21999347)
- Fenofibrate inhibits the reaction [Nicotine affects cholesterol homeostasis], in Serum (PMID 20694523)
- Fenofibrate inhibits the reaction [sodium arsenite affects cholesterol homeostasis], in Serum (PMID 20694523)
- Fenofibrate inhibits the reaction [[Doxorubicin affects creatinine metabolic process] which results in increased abundance of Creatinine], in Serum (PMID 36988379)
- Fenofibrate promotes the reaction [Pioglitazone inhibits the reaction [[Doxorubicin affects creatinine metabolic process] which results in increased abundance of Creatinine]], in Serum (PMID 36988379)
- Pioglitazone promotes the reaction [Fenofibrate inhibits the reaction [[Doxorubicin affects creatinine metabolic process] which results in increased abundance of Creatinine]], in Serum (PMID 36988379)
- [Fenofibrate co-treated with Pioglitazone] inhibits the reaction [[Doxorubicin results in increased detection of oxidative stress] which results in increased abundance of 8-Hydroxy-2'-Deoxyguanosine], in Kidney (PMID 36988379)
- Fenofibrate inhibits the reaction [[Doxorubicin results in increased detection of oxidative stress] which results in decreased abundance of Glutathione], in Kidney (PMID 36988379)
- Fenofibrate inhibits the reaction [[Doxorubicin results in increased detection of oxidative stress] which results in increased abundance of 8-Hydroxy-2'-Deoxyguanosine], in Kidney (PMID 36988379)
- Fenofibrate inhibits the reaction [[Doxorubicin results in increased detection of oxidative stress] which results in increased abundance of Malondialdehyde], in Kidney (PMID 36988379)
- Fenofibrate promotes the reaction [Pioglitazone inhibits the reaction [[Doxorubicin results in increased detection of oxidative stress] which results in decreased abundance of Glutathione]], in Kidney (PMID 36988379)
- Fenofibrate promotes the reaction [Pioglitazone inhibits the reaction [[Doxorubicin results in increased detection of oxidative stress] which results in increased abundance of Malondialdehyde]], in Kidney (PMID 36988379)
- Pioglitazone promotes the reaction [Fenofibrate inhibits the reaction [[Doxorubicin results in increased detection of oxidative stress] which results in decreased abundance of Glutathione]], in Kidney (PMID 36988379)
- Pioglitazone promotes the reaction [Fenofibrate inhibits the reaction [[Doxorubicin results in increased detection of oxidative stress] which results in increased abundance of Malondialdehyde]], in Kidney (PMID 36988379)
- Fenofibrate inhibits the reaction [Dietary Fats results in increased fatty acid biosynthetic process], in Plasma (PMID 22292039)
- Fenofibrate inhibits the reaction [Dietary Fats results in increased fatty acid biosynthetic process], in Liver (PMID 22292039)
- [Fenofibrate co-treated with Resveratrol] affects glutathione metabolic process, in Liver (PMID 26973390)
- [[Fenofibrate co-treated with Resveratrol] affects glutathione metabolic process] which results in increased abundance of Glutathione, in Liver (PMID 26973390)
- [Fenofibrate co-treated with Sodium Glutamate] results in increased lipid catabolic process, in Plasma (PMID 21999347)
- [Fenofibrate co-treated with Sodium Glutamate] results in increased lipid catabolic process, in Pancreas, Mitochondria (PMID 21999347)
- [[Fenofibrate co-treated with Sodium Glutamate] results in increased lipid catabolic process] which results in increased abundance of Malondialdehyde, in Plasma (PMID 21999347)
- [[Fenofibrate co-treated with Sodium Glutamate] results in increased lipid catabolic process] which results in increased abundance of Malondialdehyde, in Pancreas, Mitochondria (PMID 21999347)
- [Fenofibrate co-treated with Resveratrol] inhibits the reaction [Fructose results in decreased lipid homeostasis], in Liver (PMID 26973390)
- [Fenofibrate co-treated with Resveratrol] inhibits the reaction [[Fructose results in decreased lipid homeostasis] which results in increased abundance of Triglycerides], in Liver (PMID 26973390)
- Fenofibrate inhibits the reaction [Fructose results in decreased lipid homeostasis], in Liver (PMID 26973390)
- Fenofibrate inhibits the reaction [Fructose results in decreased lipid homeostasis], in Serum (PMID 26973390)
- Fenofibrate inhibits the reaction [[Fructose results in decreased lipid homeostasis] which results in increased abundance of Triglycerides], in Liver (PMID 26973390)
- Fenofibrate inhibits the reaction [[Fructose results in decreased lipid homeostasis] which results in increased abundance of Triglycerides], in Serum (PMID 26973390)
- [Fenofibrate co-treated with Resveratrol] inhibits the reaction [Fructose results in increased lipid oxidation], in Liver (PMID 26973390)
- [Fenofibrate co-treated with Resveratrol] inhibits the reaction [[Fructose results in increased lipid oxidation] which results in increased abundance of Malondialdehyde], in Liver (PMID 26973390)
- Fenofibrate inhibits the reaction [Dietary Fats results in increased negative regulation of low-density lipoprotein particle clearance], in Blood, Serum (PMID 38216941)
- [Fenofibrate co-treated with Sodium Glutamate] results in increased nitric oxide biosynthetic process, in Plasma (PMID 21999347)
- Fenofibrate inhibits the reaction [Dietary Fats results in increased positive regulation of high-density lipoprotein particle clearance], in Blood, Serum (PMID 38216941)
- Fenofibrate inhibits the reaction [Nicotine affects positive regulation of superoxide anion generation], in Aorta, Thoracic, Endothelial Cells (PMID 20694523)
- Fenofibrate inhibits the reaction [sodium arsenite affects positive regulation of superoxide anion generation], in Aorta, Thoracic, Endothelial Cells (PMID 20694523)
- Fenofibrate inhibits the reaction [Nicotine inhibits the reaction [Acetylcholine inhibits the reaction [Phenylephrine affects positive regulation of vasoconstriction]]], in Aorta, Thoracic, Endothelial Cells (PMID 20694523)
- Fenofibrate inhibits the reaction [sodium arsenite inhibits the reaction [Acetylcholine inhibits the reaction [Phenylephrine affects positive regulation of vasoconstriction]]], in Aorta, Thoracic, Endothelial Cells (PMID 20694523)
- [Fenofibrate co-treated with Sodium Glutamate] results in decreased P-type sodium:potassium-exchanging transporter activity, in Pancreas, Mitochondria (PMID 21999347)
- Fenofibrate results in increased reactive oxygen species biosynthetic process, in Liver, Mitochondria (PMID 16595124)
- Fenofibrate inhibits the reaction [Dietary Fats affects regulation of cholesterol metabolic process], in Blood, Serum (PMID 38216941)
- Fenofibrate inhibits the reaction [Dietary Fats results in increased triglyceride biosynthetic process], in Plasma (PMID 22292039)
- Fenofibrate inhibits the reaction [Fructose results in increased triglyceride biosynthetic process], in Plasma (PMID 29764933)
- Fenofibrate inhibits the reaction [Pyrazinamide results in increased triglyceride biosynthetic process], in Serum (PMID 27071702)
- Fenofibrate inhibits the reaction [Nicotine affects triglyceride homeostasis], in Serum (PMID 20694523)
- Fenofibrate inhibits the reaction [sodium arsenite affects triglyceride homeostasis], in Serum (PMID 20694523)
- Fenofibrate results in decreased xenobiotic transmembrane transport, in Hepatocytes, Cells, Cultured (PMID 24502637)
- [Fenofibrate results in decreased xenobiotic transmembrane transport] which results in increased uptake of Cyclosporine, in Hepatocytes, Cells, Cultured (PMID 24502637)
